Reduced, Food storage leads to impaired, Larval development
Key event relationship 562, AOP-Wiki
Upstream event: Reduced, Food storage
Downstream event: impaired, Larval development

Part of:
- Decrease Glucose oxidase activity contributes to reduction of antiseptic in food and leads to colony loss/failure (AOP 86)